Biosynthesis of type II polyketide products in Corynebacterium striatum
Subsystem of iCstr1115FB23 (BioModels MODEL2304270002), a genome-scale metabolic model of Corynebacterium striatum. It holds 1 reaction and 2 genes.

1. FMN reductase (FMNRx), EC 1.5.1.-, 1.5.1.36, 1.5.1.39, 1.5.1.41, 1.5.1.42
   FMN C17H19N4O9P + NADH => Reduced FMN + NAD+ + H+  (default)
   Genes: I6I72_RS13150 or I6I72_RS06655

Genes: I6I72_RS13150, I6I72_RS06655